CMP-3-deoxy-D-manno-octulosonate biosynthesis in Geotalea uraniireducens (strain Rf4) (Geobacter uraniireducens)

Class: Nucleotide-sugar biosynthesis

Sub-pathway: CMP-3-deoxy-D-manno-octulosonate from 3-deoxy-D-manno-octulosonate and CTP
Step 1 of 1: 3-deoxy-manno-octulosonate cytidylyltransferase, gene kdsB (Gura_2980), UniProt A5G5T4, EC 2.7.7.38
  3-deoxy-alpha-D-manno-oct-2-ulosonate + CTP = CMP-3-deoxy-beta-D-manno-octulosonate + diphosphate [RHEA:23448]
  Location: Cytoplasm
  Evidence for the pathway: by sequence model
